EC 4.4.1.11: methionine gamma-lyase (BRENDA) (part 3 of 5)
Reaction: L-methionine + H2O = methanethiol + NH3 + 2-oxobutanoate

El-Sayed, A.S. Microbial L-methioninase: production, molecular characterization, and therapeutic applications (2010), Appl. Microbiol. Biotechnol., 86, 445-467.
Organisms: Achromobacter starkeyi, Aeromonas sp., Aspergillus flavipes, Aspergillus sp., Aspergillus sp. Rs-1a, Brevibacterium linens BL2, Citrobacter freundii, Citrobacter intermedius, Cladosporium cladosporioides, Clostridium sporogenes, Entamoeba histolytica, Lactococcus lactis, no activity in mammalia, Pseudomonas putida, Treponema denticola, Trichomonas vaginalis
Substrates and products: cystathionine + ? -> ? [Brevibacterium linens BL2]; DL-ethionine + H2O -> ? [Brevibacterium linens BL2]; DL-homocysteic acid + H2O -> ? [Trichomonas vaginalis]; DL-homocysteine + H2O -> ? [Entamoeba histolytica, Pseudomonas putida, Trichomonas vaginalis, Citrobacter freundii, Clostridium sporogenes, Aspergillus sp., Brevibacterium linens BL2, Aspergillus sp. Rs-1a]; L-cystathionine + ? -> ? [Lactococcus lactis]; L-cysteine + H2O -> ? [Entamoeba histolytica, Lactococcus lactis, Pseudomonas putida, Trichomonas vaginalis, Citrobacter freundii, Clostridium sporogenes, Brevibacterium linens BL2]; L-ethionine + H2O -> ? [Pseudomonas putida, Trichomonas vaginalis, Citrobacter freundii, Clostridium sporogenes, Aeromonas sp., Aspergillus sp., Aspergillus sp. Rs-1a]; L-homocysteine + H2O -> ? [Pseudomonas putida, Aeromonas sp.]; L-homoserine + H2O -> ? [Pseudomonas putida, Aspergillus sp., Aspergillus sp. Rs-1a]; L-methionine + H2O -> ? [Entamoeba histolytica, Lactococcus lactis, Pseudomonas putida, Trichomonas vaginalis, Citrobacter freundii, Citrobacter intermedius, Clostridium sporogenes, Aeromonas sp., Aspergillus sp., Treponema denticola, Cladosporium cladosporioides, Aspergillus flavipes, Brevibacterium linens BL2, Aspergillus sp. Rs-1a]; L-selenomethionine + H2O -> ? [Trichomonas vaginalis]; O-acetyl-L-homoserine + H2O -> ? [Aeromonas sp.]; S-methyl-L-cysteine + H2O -> ? [Citrobacter freundii]; S-methylcysteine + H2O -> ? [Pseudomonas putida]; trifluoromethionine + H2O -> ? [Entamoeba histolytica]
Cofactors: pyridoxal 5'-phosphate [Entamoeba histolytica, Lactococcus lactis, Pseudomonas putida, Trichomonas vaginalis, Citrobacter freundii, Citrobacter intermedius, Clostridium sporogenes, Aeromonas sp., Aspergillus sp., Treponema denticola, Cladosporium cladosporioides, Aspergillus flavipes, Achromobacter starkeyi, Brevibacterium linens BL2]
Metals and ions: Cd2+ (significant enzyme inhibition) [Aspergillus flavipes]; Co2+ (slightly stimulatory effect on the enzyme activity) [Aspergillus flavipes]; Cu2+ (slightly stimulatory effect on the enzyme activity) [Aspergillus flavipes]; Li+ (significant enzyme inhibition) [Aspergillus flavipes]; Mg2+ (slightly stimulatory effect on the enzyme activity) [Aspergillus flavipes]; Mn2+ (slightly stimulatory effect on the enzyme activity) [Aspergillus flavipes]; Na+ (significant enzyme inhibition) [Aspergillus flavipes]; Ni2+ (slightly stimulatory effect on the enzyme activity) [Aspergillus flavipes]
Inhibitors (-): 2-mercaptoethanol [Aspergillus flavipes, Lactococcus lactis]; 3-Methyl-2-benzothiazolinone hydrazone [Lactococcus lactis]; 5-5'-dithiobis-(2-nitrobenzoic acid) [Brevibacterium linens BL2, Trichomonas vaginalis]; aminoethyloxyvinylglycine [Achromobacter starkeyi, Aeromonas sp., Aspergillus flavipes, Aspergillus sp., Brevibacterium linens BL2, Citrobacter freundii, Citrobacter intermedius, Cladosporium cladosporioides, Clostridium sporogenes, Entamoeba histolytica, Lactococcus lactis, Pseudomonas putida, Treponema denticola, Trichomonas vaginalis]; DL-Penicillamine [Brevibacterium linens BL2, Trichomonas vaginalis]; DL-propargylglycine [Brevibacterium linens BL2, Trichomonas vaginalis]; DMSO [Aspergillus flavipes, Lactococcus lactis]; EDTA [Aspergillus flavipes]; hydroxylamine [Brevibacterium linens BL2, Lactococcus lactis, Trichomonas vaginalis]; iodoacetamide [Brevibacterium linens BL2, Trichomonas vaginalis]; iodoacetate [Achromobacter starkeyi]; iodoacetic acid [Aspergillus flavipes, Lactococcus lactis]; L-Cycloserine [Brevibacterium linens BL2, Trichomonas vaginalis]; p-chloromercuri-benzoic acid [Achromobacter starkeyi, Trichomonas vaginalis]; p-chloromercuribenzoic acid [Brevibacterium linens BL2]; propargylglycine [Achromobacter starkeyi, Aeromonas sp., Aspergillus flavipes, Aspergillus sp., Brevibacterium linens BL2, Citrobacter freundii, Citrobacter intermedius, Cladosporium cladosporioides, Clostridium sporogenes, Entamoeba histolytica, Lactococcus lactis, Pseudomonas putida, Treponema denticola, Trichomonas vaginalis]; Semicarbazide [Achromobacter starkeyi]; Sodium arsenate [Achromobacter starkeyi]; Sodium azide [Aspergillus flavipes]
KM: for L-methionine (values between 0.8 to 1.7, depending on publications) [Pseudomonas putida]; 0.0013 mM for L-methionine [Aspergillus sp.]; 0.1 mM for trifluoromethionine [Entamoeba histolytica]; 0.18 mM for L-cysteine [Citrobacter freundii]; 0.2 mM for L-ethionine [Pseudomonas putida]; 0.27 mM for L-cystathionine [Lactococcus lactis]; 0.45 mM for L-ethionine [Pseudomonas putida]; 0.46 mM for L-cysteine [Lactococcus lactis]; 0.5 mM for DL-homocysteine [Trichomonas vaginalis]; 0.5 mM for L-ethionine [Trichomonas vaginalis]; 0.53 mM for L-cysteine [Pseudomonas putida]; 0.55 mM for L-methionine [Treponema denticola]; 0.56 mM for L-ethionine [Citrobacter freundii]; 0.61 mM for L-methionine [Entamoeba histolytica]; 0.61 mM for S-methyl-L-cysteine [Citrobacter freundii]; 0.64 mM for L-cysteine [Entamoeba histolytica]; 0.7 mM for L-methionine [Citrobacter freundii]; 0.77 mM for S-methylcysteine [Pseudomonas putida]; 0.87 mM for L-methionine [Lactococcus lactis]; 1.1 mM for DL-homocysteine [Citrobacter freundii]; 1.13 mM for L-methionine [Citrobacter intermedius]; 1.33 mM for L-methionine [Pseudomonas putida]; 1.8 mM for DL-homocysteine [Pseudomonas putida]; 3.03 mM for DL-homocysteine [Entamoeba histolytica]; 3.6 mM for L-cysteine [Trichomonas vaginalis]; 4.3 mM for L-methionine [Trichomonas vaginalis]; 6.43 mM for L-homocysteine [Pseudomonas putida]; 30 mM for L-homoserine [Pseudomonas putida]; 90 mM for L-methionine [Clostridium sporogenes]
kcat: for L-methionine (values between 25.3 to 48.6, depending on publications) [Pseudomonas putida]; 0.81 s-1 for trifluoromethionine [Entamoeba histolytica]; 1.4 s-1 for L-homoserine [Pseudomonas putida]; 1.59 s-1 for L-cysteine [Entamoeba histolytica]; 1.82 s-1 for L-methionine [Entamoeba histolytica]; 2.27 s-1 for L-cysteine [Pseudomonas putida]; 2.3 s-1 for L-cysteine [Citrobacter freundii]; 3.92 s-1 for DL-homocysteine [Entamoeba histolytica]; 5.1 s-1 for DL-homocysteine [Citrobacter freundii]; 5.9 s-1 for S-methyl-L-cysteine [Citrobacter freundii]; 6.2 s-1 for L-ethionine [Citrobacter freundii]; 6.5 s-1 for L-methionine [Citrobacter freundii]; 33.4 s-1 for L-ethionine [Pseudomonas putida]; 44.8 s-1 for DL-homocysteine [Pseudomonas putida]
Specific activity: value is 0.04 U/mg protein [Lactococcus lactis]; value is 0.26 U/mg protein [Citrobacter intermedius]; value is 0.44 U/mg protein [Entamoeba histolytica]; value is 1.8 U/mg protein [Pseudomonas putida]; value is 10 U/mg protein [Citrobacter freundii]; value is 228.9 U/mg protein [Brevibacterium linens BL2]; value is 3.17 U/mg protein [Trichomonas vaginalis]; value is 31.0 U/mg protein [Aeromonas sp.]; value is 36.6 U/mg protein [Treponema denticola]; value is 44.8 U/mg protein [Aspergillus sp.]; value is 45.3 U/mg protein [Pseudomonas putida]; value is 61 U/mg protein [Aspergillus flavipes]
Localisation: intracellular [Entamoeba histolytica, Lactococcus lactis, Pseudomonas putida, Trichomonas vaginalis, Citrobacter freundii, Citrobacter intermedius, Clostridium sporogenes, Aeromonas sp., Aspergillus sp., Treponema denticola, Cladosporium cladosporioides, Aspergillus flavipes, Achromobacter starkeyi, Brevibacterium linens BL2]
Subunits: tetramer [Citrobacter intermedius, Aspergillus sp., Cladosporium cladosporioides, Aspergillus flavipes, Achromobacter starkeyi]; tetramer (4 * 43000, SDS-PAGE) [Entamoeba histolytica, Citrobacter freundii, Brevibacterium linens BL2]; tetramer (4 * 45000, SDS-PAGE) [Pseudomonas putida]; tetramer (4 * 41000, SDS-PAGE) [Aeromonas sp.]; tetramer (4 * 55000, SDS-PAGE) [Lactococcus lactis]; tetramer (4 * 37500, SDS-PAGE) [Clostridium sporogenes]; tetramer (4 * 44000, SDS-PAGE) [Trichomonas vaginalis]; tetramer (4 * 42600, SDS-PAGE) [Pseudomonas putida]; tetramer (4*43500, SDS-PAGE) [Treponema denticola]
Molecular weight: 37500 Da (4 * 37500, SDS-PAGE) [Clostridium sporogenes]; 41000 Da (4 * 41000, SDS-PAGE) [Aeromonas sp.]; 42600 Da (4 * 42600, SDS-PAGE) [Pseudomonas putida]; 43000 Da (4 * 43000, SDS-PAGE) [Entamoeba histolytica, Citrobacter freundii, Brevibacterium linens BL2]; 44000 Da (4 * 44000, SDS-PAGE) [Trichomonas vaginalis]; 45000 Da (4 * 45000, SDS-PAGE) [Pseudomonas putida]; 55000 Da (4 * 55000, SDS-PAGE) [Lactococcus lactis]
pH optimum: 7 [Entamoeba histolytica]; 7.2 [Pseudomonas putida]; 7.5 [Brevibacterium linens BL2]; 8 [Pseudomonas putida, Citrobacter freundii, Aeromonas sp., Aspergillus sp., Aspergillus flavipes]; 9 [Cladosporium cladosporioides]
pH range: 7-8 [Trichomonas vaginalis]; 7.5-8.5 [Clostridium sporogenes]
Temperature optimum: 25 °C [Brevibacterium linens BL2]; 30 °C [Lactococcus lactis, Citrobacter freundii, Citrobacter intermedius, Cladosporium cladosporioides, Aspergillus flavipes]; 35 °C [Aspergillus sp.]; 37 °C [Entamoeba histolytica, Pseudomonas putida]
pH stability: 5.6-8.2 [Entamoeba histolytica]; 6-9 [Pseudomonas putida, Aeromonas sp.]; 6-8 [Brevibacterium linens BL2]; 6-10 [Pseudomonas putida]; 6.5-9 [Trichomonas vaginalis]; 8-9 [Aspergillus sp., Aspergillus flavipes]
Crystal structure: hanging-drop vapor-diffusion method [Entamoeba histolytica, Lactococcus lactis, Pseudomonas putida, Trichomonas vaginalis, Citrobacter freundii, Citrobacter intermedius, Clostridium sporogenes, Aeromonas sp., Aspergillus sp., Treponema denticola, Cladosporium cladosporioides, Aspergillus flavipes, Brevibacterium linens BL2]
Purification: ion exchange and gel filtration chromatography [Entamoeba histolytica, Lactococcus lactis, Pseudomonas putida, Trichomonas vaginalis, Citrobacter freundii, Citrobacter intermedius, Clostridium sporogenes, Aeromonas sp., Aspergillus sp., Treponema denticola, Cladosporium cladosporioides, Aspergillus flavipes, Brevibacterium linens BL2]
Application: medicine (enzyme therapy against various types of methionine-dependent tumors) [Entamoeba histolytica, Lactococcus lactis, Pseudomonas putida, Trichomonas vaginalis, Citrobacter freundii, Citrobacter intermedius, Clostridium sporogenes, Aeromonas sp., Aspergillus sp., Treponema denticola, Cladosporium cladosporioides, Aspergillus flavipes, Achromobacter starkeyi, Brevibacterium linens BL2]
Names used: L-methioninase [Entamoeba histolytica, Lactococcus lactis, Pseudomonas putida, Trichomonas vaginalis, Citrobacter freundii, Citrobacter intermedius, Clostridium sporogenes, Aeromonas sp., Aspergillus sp., Treponema denticola, Cladosporium cladosporioides, Aspergillus flavipes, Achromobacter starkeyi, Brevibacterium linens BL2]

Faleev, N.G.; Alferov, K.V.; Tsvetikova, M.A.; Morozova, E.A.; Revtovich, S.V.; Khurs, E.N.; Vorobev, M.M.; Phillips, R.S.; Demidkina, T.V.; Khomutov, R.M. Methionine gamma-lyase: mechanistic deductions from the kinetic pH-effects. The role of the ionic state of a substrate in the enzymatic activity (2009), Biochim. Biophys. Acta, 1794, 1414-1420.
Organisms: Citrobacter freundii
pH range: 7-8 (decrease of kcat/Km at high pH)
Temperature optimum: 30 °C (assay at)
Cloning: expression in Escherichia coli BL21
Names used: methionine gamma-lyase; MGL

Sato, D.; Kobayashi, S.; Yasui, H.; Shibata, N.; Toru, T.; Yamamoto, M.; Tokoro, G.; Ali, V.; Soga, T.; Takeuchi, T.; Suematsu, M.; Nozaki, T. Cytotoxic effect of amide derivatives of trifluoromethionine against the enteric protozoan parasite Entamoeba histolytica (2010), Int. J. Antimicrob. Agents, 35, 56-61.
Organisms: Entamoeba histolytica
pH optimum: 7.2 (assay at)
Temperature optimum: 37 °C (assay at)
Application: medicine (causes adverse reaction in treatment of amoebiasis with trifluormethionine by degradation)
Names used: methionine gamma-lyase; MGL1; MGL2

Sato, D.; Nozaki, T. Methionine gamma-lyase: the unique reaction mechanism, physiological roles, and therapeutic applications against infectious diseases and cancers (2009), IUBMB Life, 61, 1019-1028.
Organisms: Arabidopsis thaliana, Brevibacterium linens, Entamoeba histolytica, Fusobacterium nucleatum, Porphyromonas gingivalis, Prevotella denticola, Pseudomonas putida, Trichomonas vaginalis
Protein: mgl1 (O15564), mgl2 (O15565) [Trichomonas vaginalis]
Inhibitors (-): myrsinoic acid B [Fusobacterium nucleatum, Porphyromonas gingivalis, Prevotella denticola]
IC50: 0.000389 mM for myrsinoic acid B [Fusobacterium nucleatum]; 0.0303 mM for myrsinoic acid B [Prevotella denticola]; 0.0824 mM for myrsinoic acid B [Porphyromonas gingivalis]
Function: physiological function (involvled in pathogenicity of periodontal bacterium) [Porphyromonas gingivalis]; physiological function (isoleucine biosynthesis, sulfur storage, involved in the alternative reverse-transsulfuration pathway, important roe in the resumption process) [Arabidopsis thaliana]
Expression: up-regulated (higher expression in imbibed seeds) [Arabidopsis thaliana]; up-regulated (upregulation under methionine-rich conditions) [Brevibacterium linens]
Source tissue: seed [Arabidopsis thaliana]
Variants: C116H (increase of enzyme activity toward cysteine, decrease of enzyme activity toward methionine) [Pseudomonas putida]
Application: medicine (utilization for the treatment of cancers) [Arabidopsis thaliana, Entamoeba histolytica, Pseudomonas putida, Brevibacterium linens, Fusobacterium nucleatum, Porphyromonas gingivalis, Prevotella denticola, Trichomonas vaginalis]
Names used: EhMGL1 [Entamoeba histolytica]; EhMGL2 [Entamoeba histolytica]; methionine gamma-lyase [Arabidopsis thaliana, Entamoeba histolytica, Pseudomonas putida, Brevibacterium linens, Fusobacterium nucleatum, Porphyromonas gingivalis, Prevotella denticola, Trichomonas vaginalis]; TvMGL1 [Trichomonas vaginalis]; TvMGL2 [Trichomonas vaginalis]

El-Sayed, A.S. L-methioninase production by Aspergillus flavipes under solid-state fermentation (2009), J. Basic Microbiol., 49, 331-341.
Organisms: Aspergillus flavipes
Metals and ions: Cd2+ (inhibitor); Co2+ (increased enzyme activity after preincubation of the enzyme for 2 h); Cu2+ (increased enzyme activity after preincubation of the enzyme for 2 h); Li+ (inhibitor); Mg2+ (increased enzyme activity after preincubation of the enzyme for 2 h); Mn2+ (increased enzyme activity after preincubation of the enzyme for 2 h)
Inhibitors (-): 2-mercaptoethanol; DMSO; EDTA; NaN3
Specific activity: 0.08 micromol/min/ml, substrate is tyrosine; 0.18 micromol/min/ml, substrate is casein; 0.2 micromol/min/ml, substrate is sheep wool; 0.23 micromol/min/ml, substrate is asparagine; 0.24 micromol/min/ml, substrate is chicken feather; 0.25 micromol/min/ml, substrate is arginine; 0.25 micromol/min/ml, substrate is keratin; 0.25 micromol/min/ml, substrate is urea; 0.27 micromol/min/ml, substrate is gelatine; 0.27 micromol/min/ml, substrate is glutamic acid; 0.27 micromol/min/ml, substrate is glutamine; 0.29 micromol/min/ml, substrate is bovine serum albumin; 0.29 micromol/min/ml, substrate is glycine; 0.29 micromol/min/ml, substrate is N-acetylglucosamine; 0.30 micromol/min/ml, substrate is L-methionine; 0.173 µmol/min/mg (coconut seed as solid substrate); 0.215 µmol/min/mg (cotton seed as solid substrate); 0.235 µmol/min/mg (rice bran as solid substrate); 0.328 µmol/min/mg (wheat flour as solid substrate); 0.536 µmol/min/mg (lentil hulls as solid substrate); 0.62 µmol/min/mg (wheat bran as solid substrate); 0.63 µmol/min/mg (broad bean as solid substrate); 0.67 µmol/min/mg (chicken feathers as solid substrate); 0.723 µmol/min/mg (suya bean as solid substrate)
pH optimum: 8
Temperature optimum: 30 °C (assay at)
pH stability: 6-8 (for 2 h)
Purification: partially purified by ammonium sulfate fractionation
Names used: L-methionase

Palwai, N.R.; Zang, X.P.; Harrison, R.G.; Benbrook, D.; Pento, J.T. Selective growth inhibition of cancer cells by L-methioninase-containing fusion protein targeted to the urokinase receptor (2009), Pharmacology, 84, 271-275.
Organisms: Escherichia coli BL21
Variants: fusion protein consisting of an amino-terminal fragment of urokinase linked to the amino terminus of the enzyme, greater inhibitory effect on proliferation of cancer cell lines; Y114F (reduced enzyme activity)
Application: medicine (inhibitory effect of fusion protein on an ovaran cancer cell line, fusion protein produces a dose-dependent inhibition of the proliferation of pancreatic cancer cell lines)
Names used: L-methionase

Joshi, V.; Jander, G. Arabidopsis methionine gamma-lyase is regulated according to isoleucine biosynthesis needs but plays a subordinate role to threonine deaminase (2009), Plant Physiol., 151, 367-378.
Organisms: Arabidopsis thaliana
Protein: MGL (Q9SGU9)
Function: metabolism (involved in isoleucine biosynthesis)
Expression: up-regulated (about 3fold increased expression during drought stress); up-regulated (strongly expression in siliques)
Cloning: transformed into Agrobacterium tumefaciens
Names used: methionine gamma-lyase; MGL

Morozova, E.A.; Bazhulina, N.P.; Anufrieva, N.V.; Mamaeva, D.V.; Tkachev, Y.V.; Streltsov, S.A.; Timofeev, V.P.; Faleev, N.G.; Demidkina, T.V. Kinetic and spectral parameters of interaction of Citrobacter freundii methionine gamma-lyase with amino acids (2010), Biochemistry (Moscow), 75, 1272-1280.
Organisms: Citrobacter freundii
Reaction and mechanism: L-methionine + H2O = methanethiol + NH3 + 2-oxobutanoate (rate determining stage of the enzymatic reaction is deamination of aminocrotonate, important contribution of the sulfur atom and methylene groups to the efficiency of binding of substrates and inhibitors)
Substrates and products: DL-homocysteine + H2O -> 2-oxobutanoate + NH3 + H2S; DL-homoserine + H2O -> NH3 + 2-oxobutanoate; L-methionine + H2O -> methanethiol + NH3 + 2-oxobutanoate; L-methionine sulfone -> ?; L-methionine sulfoxide -> ?; L-vinylglycine -> ?; determination of rate constants of the enzyme-catalyzed exchange of Calpha and Cbeta-protons with deuterium, as well as the kinetic isotope effect of the deuterium label in the Calpha-position of inhibitors on the rate of exchange of their beta-protons. Neither stereoselectivity in the beta-proton exchange nor noticeable isotope effect on the exchange rates of beta-protons is found; O-acetyl-DL-homoserine + H2O -> NH3 + 2-oxobutanoate + acetate
Cofactors: pyridoxal 5'-phosphate
Inhibitors (-): glycine; L-2-aminobutanoate; L-alanine; L-norleucine; L-norvaline
Ki: 0.6 mM for L-norleucine (pH 8.0, 30°C); 3.4 mM for L-alanine (pH 8.0, 30°C); 4.7 mM for L-norvaline (pH 8.0, 30°C); 8.3 mM for L-2-aminobutanoate (pH 8.0, 30°C); 49 mM for glycine (pH 8.0, 30°C)
KM: 0.7 mM for L-methionine (pH 8.0, 30°C); 0.97 mM for DL-homocysteine (pH 8.0, 30°C); 4 mM for L-methionine sulfone (pH 8.0, 30°C); 5.82 mM for O-acetyl-DL-homoserine (pH 8.0, 30°C); 6.2 mM for L-methionine sulfoxide (pH 8.0, 30°C); 6.7 mM for L-Vinylglycine (pH 8.0, 30°C); 56.5 mM for DL-homoserine (pH 8.0, 30°C)
kcat: 0.52 s-1 for DL-homoserine (pH 8.0, 30°C); 1.9 s-1 for L-Vinylglycine (pH 8.0, 30°C); 2.1 s-1 for L-methionine sulfone (pH 8.0, 30°C); 2.1 s-1 for O-acetyl-DL-homoserine (pH 8.0, 30°C); 2.5 s-1 for L-methionine sulfoxide (pH 8.0, 30°C); 6.2 s-1 for L-methionine (pH 8.0, 30°C); 8.5 s-1 for DL-homocysteine (pH 8.0, 30°C)
kcat/KM: 0.01 mM-1 s-1 for DL-homoserine (pH 8.0, 30°C); 0.28 mM-1 s-1 for L-Vinylglycine (pH 8.0, 30°C); 0.36 mM-1 s-1 for O-acetyl-DL-homoserine (pH 8.0, 30°C); 0.4 mM-1 s-1 for L-methionine sulfoxide (pH 8.0, 30°C); 0.52 mM-1 s-1 for L-methionine sulfone (pH 8.0, 30°C); 8.8 mM-1 s-1 for DL-homocysteine (pH 8.0, 30°C); 8.9 mM-1 s-1 for L-methionine (pH 8.0, 30°C)
Cloning: expression in Escherichia coli
Purification: recombinant protein

Ronda, L.; Bazhulina, N.P.; Morozova, E.A.; Revtovich, S.V.; Chekhov, V.O.; Nikulin, A.D.; Demidkina, T.V.; Mozzarelli, A. Exploring methionine gamma-lyase structure-function relationship via microspectrophotometry and X-ray crystallography (2011), Biochim. Biophys. Acta, 1814, 834-842.
Organisms: Citrobacter freundii
Cofactors: pyridoxal 5'-phosphate (absence of an aldimine bond between the active site Lys210 and pyridoxal 5'-phosphate in enzyme crystals, grown in monomethyl ether polyethylene glycol 2000 in the presence of ammonium sulfate)
Inhibitors (-): glycine (microspectrophotometric measurements); L-Cycloserine (microspectrophotometric measurements); L-Vinylglycine (microspectrophotometric measurements)
Crystal structure: to 1.65 A resolution. Absence of an aldimine bond between the active site Lys210 and pyridoxal 5'-phosphate in crystals, grown in monomethyl ether polyethylene glycol 2000 in the presence of ammonium sulfate

Suwabe, K.; Yoshida, Y.; Nagano, K.; Yoshimura, F. Identification of an L-methionine gamma-lyase involved in the production of hydrogen sulfide from L-cysteine in Fusobacterium nucleatum subsp. nucleatum ATCC 25586 (2011), Microbiology, 157, 2992-3000.
Organisms: Fusobacterium nucleatum subsp. nucleatum, Fusobacterium nucleatum subsp. nucleatum ATCC 25586 / JCM14847, Porphyromonas gingivalis, Porphyromonas gingivalis W83, Treponema denticola, Treponema denticola ATCC 35405
Protein: FN1419 (Q8RDT4) [Fusobacterium nucleatum subsp. nucleatum, Fusobacterium nucleatum subsp. nucleatum ATCC 25586 / JCM14847]; mgl (Q7MX71) [Porphyromonas gingivalis, Porphyromonas gingivalis W83]; megL (Q73KL7) [Treponema denticola, Treponema denticola ATCC 35405]
Substrates and products: L-cysteine + H2O -> sulfide + NH3 + pyruvate [Fusobacterium nucleatum subsp. nucleatum, Porphyromonas gingivalis, Treponema denticola, Porphyromonas gingivalis W83, Treponema denticola ATCC 35405, Fusobacterium nucleatum subsp. nucleatum ATCC 25586 / JCM14847]; L-methionine + H2O -> methanethiol + NH3 + 2-oxobutanoate [Fusobacterium nucleatum subsp. nucleatum, Porphyromonas gingivalis, Treponema denticola, Porphyromonas gingivalis W83, Treponema denticola ATCC 35405, Fusobacterium nucleatum subsp. nucleatum ATCC 25586 / JCM14847]
KM: 0.18 mM for L-cysteine (pH 7.6, 37°C) [Treponema denticola]; 0.32 mM for L-cysteine (pH 7.6, 37°C) [Fusobacterium nucleatum subsp. nucleatum]; 0.63 mM for L-cysteine (pH 7.6, 37°C) [Porphyromonas gingivalis]
kcat: 0.69 s-1 for L-cysteine (pH 7.6, 37°C) [Fusobacterium nucleatum subsp. nucleatum]; 0.79 s-1 for L-cysteine (pH 7.6, 37°C) [Treponema denticola]; 1.86 s-1 for L-cysteine (pH 7.6, 37°C) [Porphyromonas gingivalis]
kcat/KM: 2.15 mM-1 s-1 for L-cysteine (pH 7.6, 37°C) [Fusobacterium nucleatum subsp. nucleatum]; 2.96 mM-1 s-1 for L-cysteine (pH 7.6, 37°C) [Porphyromonas gingivalis]; 4.46 mM-1 s-1 for L-cysteine (pH 7.6, 37°C) [Treponema denticola]
Function: physiological function (the amount of H2S produced by Fn1419 is estimated to be 1.9% of the total H2S produced from L-cysteine in Fusobacterium nucleatum ATCC 25586) [Fusobacterium nucleatum subsp. nucleatum]
Subunits: dimer (2 * 43000, SDS-PAGE, 2 * 43300, calculated) [Porphyromonas gingivalis]; tetramer (4 * 43000, SDS-PAGE, 4 * 43300, calculated) [Fusobacterium nucleatum subsp. nucleatum]; tetramer (4 * 43500, calculated and SDS-PAGE) [Treponema denticola]
Molecular weight: 43000 Da (2 * 43000, SDS-PAGE, 2 * 43300, calculated) [Porphyromonas gingivalis]; 43000 Da (4 * 43000, SDS-PAGE, 4 * 43300, calculated) [Fusobacterium nucleatum subsp. nucleatum]; 43300 Da (2 * 43000, SDS-PAGE, 2 * 43300, calculated) [Porphyromonas gingivalis]; 43300 Da (4 * 43000, SDS-PAGE, 4 * 43300, calculated) [Fusobacterium nucleatum subsp. nucleatum]; 43500 Da (4 * 43500, calculated and SDS-PAGE) [Treponema denticola]; 81400 Da (gel filtration) [Porphyromonas gingivalis]; 154100 Da (gel filtration) [Fusobacterium nucleatum subsp. nucleatum]; 167500 Da (gel filtration) [Treponema denticola]
Names used: Fn1419 [Fusobacterium nucleatum subsp. nucleatum]

Morozova, E.A.; Kulikova, V.V.; Yashin, D.V.; Anufrieva, N.V.; Anisimova, N.Y.; Revtovich, S.V.; Kotlov, M.I.; Belyi, Y.F.; Pokrovsky, V.S.; Demidkina, T.V. Kinetic parameters and cytotoxic activity of recombinant methionine gamma-lyase from Clostridium tetani, Clostridium sporogenes, Porphyromonas gingivalis and Citrobacter freundii (2013), Acta Naturae, 5, 92-98.
Organisms: Citrobacter freundii, Clostridium sporogenes, Clostridium tetani, Porphyromonas gingivalis
Natural substrates and products: L-methionine + H2O -> methanethiol + NH3 + 2-oxobutanoate (gamma-elimination reaction) [Citrobacter freundii, Clostridium sporogenes, Clostridium tetani, Porphyromonas gingivalis]
Substrates and products: L-methionine sulfoxide + H2O -> ? (gamma-elimination reaction) [Citrobacter freundii, Clostridium sporogenes, Clostridium tetani, Porphyromonas gingivalis]; substrate specificty, overview. In addition to the physiological reaction, the enzyme catalyzes the beta-elimination reaction of L-cysteine and its S-substituted derivatives, yielding the corresponding mercaptans, pyruvic acid, and ammonia [Citrobacter freundii, Clostridium sporogenes, Clostridium tetani, Porphyromonas gingivalis]; S-benzyl-L-cysteine + H2O -> ? (beta-elimination reaction) [Citrobacter freundii, Clostridium sporogenes, Clostridium tetani, Porphyromonas gingivalis]; S-ethyl-L-cysteine + H2O -> ? (beta-elimination reaction) [Citrobacter freundii, Clostridium sporogenes, Clostridium tetani, Porphyromonas gingivalis]; S-ethyl-L-homocysteine + H2O -> ? (gamma-elimination reaction) [Citrobacter freundii, Clostridium sporogenes, Clostridium tetani, Porphyromonas gingivalis]
Cofactors: pyridoxal 5'-phosphate [Citrobacter freundii, Clostridium sporogenes, Clostridium tetani, Porphyromonas gingivalis]
KM: steady-state kinetics for beta- and gamma-elimination reactions, overview [Citrobacter freundii, Clostridium sporogenes, Clostridium tetani, Porphyromonas gingivalis]; 0.278 mM for S-ethyl-L-homocysteine (pH 8.0, 30°C, recombinant enzyme) [Clostridium sporogenes]; 0.348 mM for S-Benzyl-L-cysteine (pH 8.0, 30°C, recombinant enzyme) [Clostridium sporogenes]; 0.358 mM for S-ethyl-L-cysteine (pH 8.0, 30°C, recombinant enzyme) [Clostridium sporogenes]; 0.432 mM for L-methionine (pH 8.0, 30°C, recombinant enzyme) [Clostridium sporogenes]; 0.545 mM for S-ethyl-L-homocysteine (pH 8.0, 30°C, recombinant enzyme) [Clostridium tetani]; 0.72 mM for S-ethyl-L-cysteine (pH 8.0, 30°C, recombinant enzyme) [Clostridium tetani]; 0.766 mM for S-Benzyl-L-cysteine (pH 8.0, 30°C, recombinant enzyme) [Clostridium tetani]; 0.93 mM for S-ethyl-L-homocysteine (pH 8.0, 30°C, recombinant enzyme) [Porphyromonas gingivalis]; 0.947 mM for L-methionine (pH 8.0, 30°C, recombinant enzyme) [Clostridium tetani]; 1.47 mM for S-Benzyl-L-cysteine (pH 8.0, 30°C, recombinant enzyme) [Porphyromonas gingivalis]; 1.77 mM for L-methionine (pH 8.0, 30°C, recombinant enzyme) [Porphyromonas gingivalis]; 2.17 mM for S-ethyl-L-cysteine (pH 8.0, 30°C, recombinant enzyme) [Porphyromonas gingivalis]; 7.07 mM for L-methionine sulfoxide (pH 8.0, 30°C, recombinant enzyme) [Clostridium tetani]; 12.22 mM for L-methionine sulfoxide (pH 8.0, 30°C, recombinant enzyme) [Porphyromonas gingivalis]; 33.51 mM for L-methionine sulfoxide (pH 8.0, 30°C, recombinant enzyme) [Clostridium sporogenes]
kcat: 2.7 s-1 for L-methionine sulfoxide (pH 8.0, 30°C, recombinant enzyme) [Clostridium tetani]; 3.84 s-1 for S-ethyl-L-homocysteine (pH 8.0, 30°C, recombinant enzyme) [Porphyromonas gingivalis]; 3.9 s-1 for L-methionine (pH 8.0, 30°C, recombinant enzyme) [Porphyromonas gingivalis]; 5.05 s-1 for L-methionine sulfoxide (pH 8.0, 30°C, recombinant enzyme) [Porphyromonas gingivalis]; 5.8 s-1 for S-Benzyl-L-cysteine (pH 8.0, 30°C, recombinant enzyme) [Porphyromonas gingivalis]; 5.89 s-1 for S-ethyl-L-homocysteine (pH 8.0, 30°C, recombinant enzyme) [Clostridium tetani]; 6.3 s-1 for S-ethyl-L-cysteine (pH 8.0, 30°C, recombinant enzyme) [Clostridium sporogenes]; 6.7 s-1 for L-methionine sulfoxide (pH 8.0, 30°C, recombinant enzyme) [Clostridium sporogenes]; 7.05 s-1 for S-ethyl-L-homocysteine (pH 8.0, 30°C, recombinant enzyme) [Clostridium sporogenes]; 7.08 s-1 for S-ethyl-L-cysteine (pH 8.0, 30°C, recombinant enzyme) [Clostridium tetani]; 8.05 s-1 for S-ethyl-L-cysteine (pH 8.0, 30°C, recombinant enzyme) [Porphyromonas gingivalis]; 8.5 s-1 for S-Benzyl-L-cysteine (pH 8.0, 30°C, recombinant enzyme) [Clostridium tetani]; 9.86 s-1 for L-methionine (pH 8.0, 30°C, recombinant enzyme) [Clostridium sporogenes]; 10 s-1 for S-Benzyl-L-cysteine (pH 8.0, 30°C, recombinant enzyme) [Clostridium sporogenes]; 12 s-1 for L-methionine (pH 8.0, 30°C, recombinant enzyme) [Clostridium tetani]
kcat/KM: 0.2 mM-1 s-1 for L-methionine sulfoxide (pH 8.0, 30°C, recombinant enzyme) [Clostridium sporogenes]; 0.382 mM-1 s-1 for L-methionine sulfoxide (pH 8.0, 30°C, recombinant enzyme) [Clostridium tetani]; 0.413 mM-1 s-1 for L-methionine sulfoxide (pH 8.0, 30°C, recombinant enzyme) [Porphyromonas gingivalis]; 2.2 mM-1 s-1 for L-methionine (pH 8.0, 30°C, recombinant enzyme) [Porphyromonas gingivalis]; 3.71 mM-1 s-1 for S-ethyl-L-cysteine (pH 8.0, 30°C, recombinant enzyme) [Porphyromonas gingivalis]; 3.94 mM-1 s-1 for S-Benzyl-L-cysteine (pH 8.0, 30°C, recombinant enzyme) [Porphyromonas gingivalis]; 4.13 mM-1 s-1 for S-ethyl-L-homocysteine (pH 8.0, 30°C, recombinant enzyme) [Porphyromonas gingivalis]; 9.83 mM-1 s-1 for S-ethyl-L-cysteine (pH 8.0, 30°C, recombinant enzyme) [Clostridium tetani]; 10.8 mM-1 s-1 for S-ethyl-L-homocysteine (pH 8.0, 30°C, recombinant enzyme) [Clostridium tetani]; 11.1 mM-1 s-1 for S-Benzyl-L-cysteine (pH 8.0, 30°C, recombinant enzyme) [Clostridium tetani]; 12.7 mM-1 s-1 for L-methionine (pH 8.0, 30°C, recombinant enzyme) [Clostridium tetani]; 17.6 mM-1 s-1 for S-ethyl-L-cysteine (pH 8.0, 30°C, recombinant enzyme) [Clostridium sporogenes]; 22.8 mM-1 s-1 for L-methionine (pH 8.0, 30°C, recombinant enzyme) [Clostridium sporogenes]; 25.4 mM-1 s-1 for S-ethyl-L-homocysteine (pH 8.0, 30°C, recombinant enzyme) [Clostridium sporogenes]; 28.7 mM-1 s-1 for S-Benzyl-L-cysteine (pH 8.0, 30°C, recombinant enzyme) [Clostridium sporogenes]
Specific activity: 5 µmol/min/mg (purified His-tagged recombinant enzyme, pH 8.0, 30°C, substrate L-methionine) [Porphyromonas gingivalis]; 10.2 µmol/min/mg (purified recombinant enzyme, pH 8.0, 30°C, substrate L-methionine) [Citrobacter freundii]; 12.8 µmol/min/mg (purified His-tagged recombinant enzyme, pH 8.0, 30°C, substrate L-methionine) [Clostridium sporogenes]; 16.6 µmol/min/mg (purified His-tagged recombinant enzyme, pH 8.0, 30°C, substrate L-methionine) [Clostridium tetani]
Subunits: tetramer (4 * 44040, His-tagged enzyme, sequence calcualtion) [Clostridium tetani]; tetramer (4 * 44080, His-tagged enzyme, sequence calcualtion) [Porphyromonas gingivalis]; tetramer (4 * 44360, His-tagged enzyme, sequence calcualtion) [Clostridium sporogenes]; tetramer (dimer of dimers, 2 active sites, structure model) [Citrobacter freundii]
Molecular weight: 44040 Da (4 * 44040, His-tagged enzyme, sequence calcualtion) [Clostridium tetani]; 44080 Da (4 * 44080, His-tagged enzyme, sequence calcualtion) [Porphyromonas gingivalis]; 44360 Da (4 * 44360, His-tagged enzyme, sequence calcualtion) [Clostridium sporogenes]; 170000 Da (about, recombinant detagged enzyme, gel filtration) [Clostridium sporogenes, Clostridium tetani, Porphyromonas gingivalis]; 258000 Da (native enzyme, gel filtration) [Clostridium tetani]
pH optimum: 8 (assay at) [Citrobacter freundii, Clostridium sporogenes, Clostridium tetani, Porphyromonas gingivalis]
Temperature optimum: 30 °C (assay at) [Citrobacter freundii, Clostridium sporogenes, Clostridium tetani, Porphyromonas gingivalis]
Cloning: expression of His6-tagged enzyme in Escherichia coli strain BL21(DE3) [Clostridium sporogenes, Clostridium tetani, Porphyromonas gingivalis]; recombinant enzyme expression in Escherichia coli strain BL21 [Citrobacter freundii]
Purification: recombinant enzyme from Escherichia coli strain BL21 [Citrobacter freundii]; recombinant His6-tagged enzyme from Escherichia coli strain BL21(DE3) by nickel affinity chromatography, cleavage of the His-tag by thrombin and elimination by gel filtration [Clostridium sporogenes, Clostridium tetani, Porphyromonas gingivalis]
Application: medicine (the enzyme is of interest as an anticancer agent, since the growth of malignant cells of various origins (unlike the growth of normal cells) is accompanied by obligatory methionine utilization, and the enzyme is absent in mammalian cells. IC50 of MGL for several tumor cell cultures, overview) [Citrobacter freundii, Clostridium sporogenes, Clostridium tetani]
Names used: MGL [Citrobacter freundii, Clostridium sporogenes, Clostridium tetani, Porphyromonas gingivalis]